Pathway: molybdopterin biosynthesis
Organism: Desulforapulum autotrophicum (strain ATCC 43914 / DSM 3382 / VKM B-1955 / HRM2) (Desulfobacterium autotrophicum)

Class: Cofactor biosynthesis

Member: Cyclic pyranopterin monophosphate synthase, gene moaC (HRM2_09240), UniProt C0QKG6, EC 4.6.1.17
  (8S)-3',8-cyclo-7,8-dihydroguanosine 5'-triphosphate = cyclic pyranopterin phosphate + diphosphate [RHEA:49580]
  Evidence for the pathway: by sequence model
